Naringenin (cpd00398) in ModelSEED biochemistry

formula C15H12O5, charge 0, mass 272.0; SMILES O=C1C[C@@H](c2ccc(O)cc2)Oc2cc(O)cc(O)c21; InChIKey FTVWIRXFELQLPI-ZDUSSCGKSA-N

Synonyms: (-)-(2S)-5,7-dihydroxy-2-(4-hydroxyphenyl)chroman-4-one; (-)-(2S)-Naringenin; (-)-(2S)-naringenin; (2S)-4',5,7-trihydroxyflavan-4-one; (2S)-4',5,7-trihydroxyflavanone; (2S)-5,7,4'-trihydroxyflavone; (2S)-naringenin; (2S)-5,7-dihydroxy-2-(4-hydroxyphenyl)-2,3-dihydro-4H-chromen-4-one

KEGG C00509; MetaCyc NARINGENIN-CMPD; ChEBI 17846

Formed in:
- Isosalipurpol => Naringenin (rxn01769, EC 5.5.1.6)
- H+ + 3 Malonyl-CoA + 4-hydroxydihydrocinnamoyl-CoA => 4 CoA + 3 CO2 + Naringenin (rxn28195)
Consumed in:
- NADPH + O2 + H+ + Naringenin => H2O + NADP + Eriodictyol (rxn01765, EC 1.14.13.21, 1.14.13.88)
- 2 NADPH + 2 O2 + 2 H+ + Naringenin => 2 NADP + Dihydrotricetin (rxn01766, EC 1.14.13.88)
- O2 + 2-Oxoglutarate + Naringenin => CO2 + Succinate + Aromadendrin (rxn01767, EC 1.14.11.9)
- O2 + 2-Oxoglutarate + Naringenin => H2O + CO2 + Succinate + H+ + Apigenin (rxn01768, EC 1.14.11.22)
- UDP-glucose + Naringenin => UDP + H+ + Prunin (rxn02074, EC 2.4.1.185)
- Naringenin => H2O + H+ + Daidzein (rxn04407)
- Naringenin => 3 H+ + Genistein (rxn04408)
- NADPH + H+ + Naringenin <=> NADP + Apiforol (rxn04462, EC 1.1.1.234)
- 2 NADPH + 2 O2 + 2 H+ + Naringenin => 2 H2O + 2 NADP + Dihydrotricetin (rxn06166, EC 1.14.13.88)
- NADPH + O2 + H+ + Naringenin => H2O + NADP + 2-Hydroxy-2,3-dihydrogenistein (rxn07592, EC 1.14.13.86)
- Naringenin => Hesperetin (rxn07816)
- Naringenin => 8-C-Glucosylnaringenin (rxn11515)
- DMAPP + Naringenin => PPi + Flavaprenin (rxn14264, EC 2.5.1.70)
- S-Adenosyl-L-methionine + Naringenin <=> S-Adenosyl-homocysteine + H+ + Sakuranetin (rxn16633, EC 2.1.1.232)
- Naringenin + UDP-GLUCOSE => UDP + H+ + Prunin (rxn24069, EC 2.4.1.185)
- NADPH + H+ + Naringenin <=> NADP + apiferol (rxn28897, EC 1.1.1.234)
- Naringenin => 3 H+ + Apigenin (rxn30613)
- NADPH + O2 + Naringenin => NADP + Apigenin (rxn30911)
- NADPH + O2 + Naringenin => NADP + Eriodictyol (rxn30913)
- S-Adenosyl-L-methionine + Naringenin <=> S-Adenosyl-homocysteine + H+ + Isosakuranetin (rxn41286, EC 2.1.1.231)
- O2 + Naringenin + Reduced flavin <=> H2O + H+ + 2-Hydroxy-2,3-dihydrogenistein + Flavin (rxn43815, EC 1.14.14.87)
- 2 O2 + Naringenin + 2 Reduced flavin <=> 2 H2O + 2 H+ + Dihydrotricetin + 2 Flavin (rxn43916, EC 1.14.14.81)
- O2 + Naringenin + Reduced flavin <=> 2 H2O + 2 H+ + Apigenin + Flavin (rxn43950)
- O2 + Naringenin + Reduced flavin <=> H2O + H+ + Eriodictyol + Flavin (rxn45207)
- O2 + Naringenin + Reduced flavin <=> H2O + H+ + Flavin + 2-hydroxynaringenin (rxn45934, EC 1.14.14.cn)
- O2 + Naringenin + reduced [NADPH--hemoprotein reductase] <=> H2O + H+ + 2-Hydroxy-2,3-dihydrogenistein + oxidized [NADPH--hemoprotein reductase] (rxn50396)
- O2 + Naringenin + reduced [NADPH--hemoprotein reductase] <=> H2O + H+ + (2S)-2-hydroxynaringenin + oxidized [NADPH--hemoprotein reductase] (rxn54319)
- O2 + Naringenin + reduced [NADPH--hemoprotein reductase] <=> H2O + H+ + Eriodictyol + oxidized [NADPH--hemoprotein reductase] (rxn54986)
- 2 O2 + Naringenin + 2 reduced [NADPH--hemoprotein reductase] <=> 2 H2O + 2 H+ + Dihydrotricetin + 2 oxidized [NADPH--hemoprotein reductase] (rxn54988)
- beta-D-Glucose + Naringenin => H2O + Prunin (rxn56762)
- D-Glucose + Naringenin => H2O + Prunin (rxn60087)